Type: protein
Organism: Homo sapiens

Curated causal relations that act on it:
1. SP1 (Transcription factor Sp1) increases the expression of [this protein] by transcriptional regulation (indirect).
  Evidence (PMID 15342415; Homo sapiens, HL-60 cell): the results suggest that transcriptional up-regulation of GCS through DOX-induced activation of Sp1 is one potential mechanism to regulate ceramide increase and apoptosis in HL-60/ADR cells.

Regulated entity: UGCG
Identifier: Q16739
Protein name: Ceramide glucosyltransferase